Relations of Homo sapiens MIR4311 in Comparative Toxicogenomics Database, through Pathway Commons

MIR4311 is affected by sodium arsenite [PMID 28972549].